Organism: Chaetomium globosum (strain ATCC 6205 / CBS 148.51 / DSM 1962 / NBRC 6347 / NRRL 1970) (Soil fungus)

Member: tRNA (guanine-N(7)-)-methyltransferase, gene TRM8, UniProt Q2GS86, EC 2.1.1.33
  guanosine(46) in tRNA + S-adenosyl-L-methionine = N(7)-methylguanosine(46) in tRNA + S-adenosyl-L-homocysteine [RHEA:42708]
  Location: Nucleus
  Function: Catalyzes the formation of N(7)-methylguanine at position 46 (m7G46) in tRNA.
  Evidence for the pathway: by sequence model

Pathway: N(7)-methylguanine-tRNA biosynthesis (trna modification) in Chaetomium globosum (strain ATCC 6205 / CBS 148.51 / DSM 1962 / NBRC 6347 / NRRL 1970) (Soil fungus).
